Hypothetic molecular mechanisms by which adaptogens activate adaptive stress response pathways
Synergy and Antagonism of Active Constituents of ADAPT-232 on Transcriptional Level of Metabolic Regulation of Isolated Neuroglial Cells. Alexander Panossian, et al. Front Neurosci. 2013;7:16. PMC3576868, F3

Hypothetic molecular mechanisms by which adaptogens activate adaptive stress response pathways. Neurons normally receive signals from multiple extracellular stressors that activate adaptive cellular signaling pathways, e.g., many neurotransmitters activate GTP-binding protein coupled receptors (GPCR). The receptors in turn activate kinase cascades including those that activate protein kinase C (PKC), activate protein kinase A (PKA), and phosphatidylinositol-3-kinase (PI3K). Effect of adaptogens on G-protein-coupled receptors pathways: up-regulated genes are represented in red, down-regulated in blue color. The Gs alpha subunit (or Gs protein) activates the cAMP-dependent pathway by activating adenylate cyclase. Gi alpha subunit (or Gi/G0 or Gi protein) inhibits the production of cAMP from ATP. DAG, diacylglycerol; IP3, inositol triphosphate; PLC, phospholipase C.

Text mining of the figure suggests these Homo sapiens genes: MFAP1, PLCG2, ADCY8, ADCY10, ADCY7, PLCB4, NFKB1, PLCZ1, PLCG1, PRKCH, PLCD4, ADCY4, PRKCG, ADCY5, ADCY6, PLCE1, ADCY9, PLCB3, PIK3R3, PLCD1, PIK3R6, PRKACA, ADCY3, PLCD3, PLCB1, ADCY2, PIK3CG, PRKCD, PLCB2, PIK3CB, PRKCE, PRKCZ, PRKCB, PRKCI, PIK3R5, PIK3CD, PRKCQ, PIK3CA, PRKD3, ADCY1, PRKCA, PIK3R4, PRKACB, PRKAR1A, PRKAR1B, PRKAR2B, PRKAR2A, PRKACG
